Identification of RON-targeting genes
An unusual function of RON receptor tyrosine kinase as a transcriptional regulator in cooperation with EGFR in human cancer cells. Hsiao-Sheng Liu, et al. Carcinogenesis. 2010 Aug;31(8):1456-1464. PMC2915629, F4

Identification of RON-targeting genes. (A) ChIP assay coupled with microarray (ChIP-chip) was conducted to identify the potential targets of RON, which is summarized into a heat map of 134 genes. Starved TSGH8301 cells at the indicated time periods (0, 3 and 24 h) were harvested for ChIP assay with anti-RON antibody. The dye-coupled-immunoprecipitated DNA was hybridized onto the 185K CGI microarrays. (B) Nuclear RON targets form a network of interactions by Ingenuity Pathway Analysis software. The input was all 134 significant genes from ChIP-chip assay. Genes depicted in green are the RON-targeting genes. Targets in red circles are associated with the stress-activated protein kinase/JNK signaling pathway, targets in blue rectangles are related to the p53 signaling pathways and targets in purple rectangles are associated with the phosphatidylinositol 3-kinase/Akt pathway. (C) The motif logo of consensus sequence to RON-targeting genes. The potential nuclear RON-targeting genes with ChIP–PCR validation were collected to establish a dataset for the motif analysis. The putative sequence was determined by MDscan (Motif Discovery Scan; http://ai.stanford.edu/∼xsliu/MDscan). The motif log was generated on http:weblogo.berkeley.edu.

Possible Homo sapiens genes, matched automatically to the figure's text: LMX1B, PTPRU, TCF3, GHR, UBC, RBBP6, HOXA11, RB1, SLC6A2, YY1, TP53BP2, MAPT, JUN, FOS, PRKCZ, HCFC1, ATF3, FGFR3, NFIC
